Pathway figure: Sex-dependent metabolic and transcriptional changes after disrupted Cyp51 from cholesterol synthesis align with hepatocarcinogenesis in humans
Paper: Chronic Disruption of the Late Cholesterol Synthesis Leads to Female-Prevalent Liver Cancer. Kaja Blagotinšek Cokan, et al. Cancers (Basel). 2020 Nov;12(11):3302. PMC7695248, F6
Automatic matches of the figure's words to Homo sapiens gene names (unchecked): CYP7B1, CD36, GCK, GYS2, GSTP1, PPARA, GHR, CYP7A1, SF1, TG

Caption: Sex-dependent metabolic and transcriptional changes after disrupted Cyp51 from cholesterol synthesis align with hepatocarcinogenesis in humans. Arrows indicate active connections between enriched genes, KEGG pathways, and TFs. Blocked arrows represent repression. Hatched arrows represent possible transcription regulation of the selected pathway or connection between selected pathways in KO mice. Metabolites, DE genes, KEGG pathways, and TFs are violet if positively enriched and green if negatively enriched. Icons were used from the Reactome icon library. All selected mouse signalling and metabolic pathways and TFs were aligned with human literature data.
